Osteopontin as a Regulator of Colorectal Cancer Progression and Its Clinical Applications
Osteopontin as a Regulator of Colorectal Cancer Progression and Its Clinical Applications. Katyana Amilca-Seba, et al. Cancers (Basel). 2021 Aug;13(15):3793. PMC8345080, F1

Epigenetic and genetic regulation of the OPN promoter in CRC. The regulation of the osteopontin expression is complex and involves both genetic and epigenetic mechanisms such as promoter methylation, as well as different protein complexes acting on the histones and thereby regulating the compaction of chromatin within the SIBLING gene cluster. The osteopontin promoter also contains numerous binding sites for transcription factors that act in coordination to regulate the transcriptional activity. Some are known to be connected to important CRC signaling pathways, particularly the Wnt pathway, as well as the TGFβ pathway and the Hedgehog pathway. The pre-messenger is also subject to alternative splicing generating different isoforms and contains an alternative initiation site leading to the formation of a shorter protein. Osteopontin may be intracellular (nucleus, cytoplasm, and secretory vesicle) or extracellular following secretion. Osteopontin is believed to play a role in the liver both as a matrix protein and as a cytokine mediating signaling between tumor cells, as well as between cells in the tumor environment, such as cancer-associated fibroblasts (CAFs) and tumor-associated macrophages (TAMs), which also secrete osteopontin.

Possible Homo sapiens genes, matched automatically to the figure's text: PTCH1, BMP2, ME3, MEPE, DMP1, DSPP, BMPR2, TGFBR1, SMAD1, ETS1, TGFBR2, SMAD4, VDR, SMAD3, RUNX2, APC, LEF1, GSK3B, CTNNB1, TCF4
Possible Mus musculus genes, matched automatically to the figure's text: Ptch1, Bmp2, Me3, ac, Mepe, Dmp1, Bsp, Dspp, Tgfbr1, Smad1, Ets1, Tgfbr2, Smad4, Vdr, Smad3, Runx2, Apc, Lef1, Gsk3b, Ctnnb1, Tcf4
